A biochemical reaction

[Equation]
(S)-Lactate + NAD+ <=> Pyruvate + NADH + H+

[Compounds]
NAD+ (C00003, C21H28N7O14P2)
NADH (C00004, C21H29N7O14P2)
Pyruvate (C00022, C3H4O3)
H+ (C00080, H)
(S)-Lactate (C00186, C3H6O3)

[Substrate-product pairs]
NAD+ / NADH (RC00001)
Pyruvate / (S)-Lactate (RC00044)

[Pathways]
Glycolysis / Gluconeogenesis (map00010)
Pyruvate metabolism (map00620)
Metabolic pathways (map01100)
Biosynthesis of secondary metabolites (map01110)
Microbial metabolism in diverse environments (map01120)

The reaction described above: (S)-lactate:NAD+ oxidoreductase
KEGG reaction R00703

[Enzymes]
L-lactate dehydrogenase (EC 1.1.1.27)

[Orthologs]
L-lactate dehydrogenase (LDH, ldh, K00016): human LDHAL6A, LDHA, LDHB, LDHC, LDHAL6B; Arabidopsis AT4G17260

[Cross-references]
RHEA: 23447
